One subsystem of iCN718, a genome-scale metabolic model of Acinetobacter baumannii AYE: 11 reactions and 14 genes.

1. Succinyldiaminopimelate transaminase, EC 2.6.1.17
   2-Oxoglutarate + N-Succinyl-LL-2,6-diaminoheptanedioate <-> L-Glutamate + N-Succinyl-2-L-amino-6-oxoheptanedioate  (cytosol)
   Genes: ABAYE_RS11080
   Rhea 11960, 11961; KEGG R04475; MetaNetX MNXR104301

2. Succinyl-diaminopimelate desuccinylase, EC 3.5.1.18
   H2O + N-Succinyl-LL-2,6-diaminoheptanedioate -> LL-2,6-Diaminoheptanedioate + Succinate  (cytosol)
   Genes: ABAYE_RS03915
   Rhea 22611, 22608; KEGG R02734; MetaNetX MNXR104300

3. Diaminopimelate epimerase, EC 5.1.1.7
   LL-2,6-Diaminoheptanedioate <-> Meso-2,6-Diaminoheptanedioate  (cytosol)
   Genes: ABAYE_RS04830
   Rhea 15396, 15395; KEGG R02735; MetaNetX MNXR97143

4. Diaminopimelate decarboxylase, EC 4.1.1.20
   Meso-2,6-Diaminoheptanedioate + H+ -> CO2 + L-Lysine  (cytosol)
   Genes: ABAYE_RS04825
   Rhea 15101, 15104; KEGG R00451; MetaNetX MNXR97141

5. Lysyl-tRNA synthetase, EC 6.1.1.6
   ATP C10H12N5O13P3 + L-Lysine + TRNA(Lys) -> AMP C10H12N5O7P + L-Lysine-tRNA (Lys) + Diphosphate  (cytosol)
   Genes: ABAYE_RS04800 or ABAYE_RS13945
   KEGG R03658; MetaNetX MNXR101264

6. Dihydrodipicolinate reductase (NADH) reversible, EC 1.3.1.26
   2,3-Dihydrodipicolinate + H+ + Nicotinamide adenine dinucleotide - reduced -> Nicotinamide adenine dinucleotide + 2,3,4,5-Tetrahydrodipicolinate  (cytosol)
   Genes: ABAYE_RS00740
   MetaNetX MNXR134417

7. Tetrahydrodipicolinate succinylase, EC 2.3.1.117
   H2O + Succinyl-CoA + 2,3,4,5-Tetrahydrodipicolinate -> Coenzyme A + N-Succinyl-2-L-amino-6-oxoheptanedioate  (cytosol)
   Genes: ABAYE_RS05125
   Rhea 17325, 17327; KEGG R04365; MetaNetX MNXR104806

8. Dihydrodipicolinate synthase
   L-Aspartate 4-semialdehyde + Pyruvate -> 2,3-Dihydrodipicolinate + 2 H2O + H+  (cytosol)
   Genes: ABAYE_RS00850 or ABAYE_RS12040 or ABAYE_RS14345 or ABAYE_RS18220
   Rhea 14846, 14848; MetaNetX MNXR125801

9. Dihydrodipicolinate reductase (NADPH), EC 1.3.1.26
   2,3-Dihydrodipicolinate + H+ + Nicotinamide adenine dinucleotide phosphate - reduced -> Nicotinamide adenine dinucleotide phosphate + 2,3,4,5-Tetrahydrodipicolinate  (cytosol)
   Genes: ABAYE_RS00740
   MetaNetX MNXR134418

10. Homoserine dehydrogenase  NADH   irreversible, EC 1.1.1.3
   L-Aspartate 4-semialdehyde + H+ + Nicotinamide adenine dinucleotide - reduced <-> L-Homoserine + Nicotinamide adenine dinucleotide  (cytosol)
   Genes: ABAYE_RS09930 or ABAYE_RS17565
   Rhea 15759, 15758; KEGG R01773; MetaNetX MNXR100735

11. Homoserine dehydrogenase (NADPH), EC 1.1.1.3
   L-Homoserine + Nicotinamide adenine dinucleotide phosphate <-> L-Aspartate 4-semialdehyde + H+ + Nicotinamide adenine dinucleotide phosphate - reduced  (cytosol)
   Genes: ABAYE_RS09930 or ABAYE_RS17565
   Rhea 15761, 15764; KEGG R01775; MetaNetX MNXR100734

Genes: ABAYE_RS00740, ABAYE_RS00850, ABAYE_RS12040, ABAYE_RS14345, ABAYE_RS18220, ABAYE_RS05125, ABAYE_RS11080, ABAYE_RS03915, ABAYE_RS04830, ABAYE_RS04825, ABAYE_RS04800, ABAYE_RS13945, ABAYE_RS09930, ABAYE_RS17565

Subsystem: Lysine biosynthesis